Regulated entity: GGA1
Type: protein
Organism: Homo sapiens
Identifier: Q9UJY5
Protein name: ADP-ribosylation factor-binding protein GGA1

Curated causal relations that act on it:
CSNK2A1 (Casein kinase II subunit alpha) down-regulates the activity of GGA1 by phosphorylation at Ser355 (EQPSASVsLLDDELM).
  Evidence (PMID 12060753; Chlorocebus aethiops, COS-7 cell): Serine-355 of GGA1 is phosphorylated in vivo and in vitro. This inhibition is caused by the binding of an AC-LL sequence present in the hinge segment to the ligand-binding site in the VHS domain. The inhibition depends on the phosphorylation of a serine located three residues upstream of the AC-LL motif. The serine is phosphorylated by casein kinase 2 in in vitro assays.